Analysis of the Serum Profile of Cytokines Involved in the T-Helper Cell Type 17 Immune Response Pathway in Atopic Children with Food Allergy
Analysis of the Serum Profile of Cytokines Involved in the T-Helper Cell Type 17 Immune Response Pathway in Atopic Children with Food Allergy. Kacper Packi, et al. Int J Environ Res Public Health. 2022 Jul;19(13):7877. PMC9265836, F7

IL-1 beta as a therapeutic target in reducing the allergic inflammatory response. The red arrows represent the likely therapeutic impact sites. IL-1 beta is a highly pro-inflammatory cytokine that has been found to increase in children with IgE-mediated food allergy (FA) and atopic dermatitis (AD). IL-1 beta secreted by cells in an inactive form as pro-IL-1 beta is activated by caspase-1 released from the inflammasome. It acts through two receptors to trigger the polarization of naive Th cells into the Th17 lineage. We propose four therapeutic approaches at each stage of IL-1 beta formation and an action to reduce the inflammatory response. (A) Direct blockage of IL-1 beta by anti-IL-1 beta antibodies; (B) blockage of the IL-1 beta receptor by the antagonist; (C) neutralization of caspase-1, which is the pro-IL-1 beta activating enzyme; (D) inactivation of inflammasomes.
